glucose-1-phosphate adenylyltransferase
KEGG ortholog K00975
Symbol: glgC
EC: 2.7.7.27

## Reactions catalysed
  ATP + D-Glucose 1-phosphate <=> Diphosphate + ADP-glucose (R00948)

## Pathways
  Starch and sucrose metabolism (map00500)
  Amino sugar and nucleotide sugar metabolism (map00520)
  Metabolic pathways (map01100)
  Biosynthesis of secondary metabolites (map01110)
  Biosynthesis of nucleotide sugars (map01250)
  Biofilm formation - Escherichia coli (map02026)

## Modules
  Trehalose biosynthesis, D-glucose-1P => trehalose (M00565)
  Glycogen biosynthesis, glucose-1P => glycogen/starch (M00854)

## Functional classification
  Enzymes > 2. Transferases > 2.7  Transferring phosphorus-containing groups > 2.7.7  Nucleotidyltransferases > 2.7.7.27  glucose-1-phosphate adenylyltransferase

## Genes in model organisms
  Arabidopsis thaliana (thale cress): APS2, APL2, APL4, APL3, APL1, ADG1
  Escherichia coli K-12 MG1655: glgC
  Bacillus subtilis subsp. subtilis 168: glgD, glgC
  Oryza sativa japonica (Japanese rice): 4326594, 4334020, 4339718, 4342819, AGPS2, 4346656
  Mycobacterium tuberculosis H37Rv: glgC
  Synechocystis sp. PCC 6803: agp

## Cross-references
  COG: COG0448
  GO: 0008878

## References
  Leung PS and Preiss J. Biosynthesis of bacterial glycogen: primary structure of Salmonella typhimurium ADPglucose synthetase as deduced from the nucleotide sequence of the glgC gene. J Bacteriol 169:4355-60 (1987) PMID:3040691
  Ghosh P et al. Cloning, expression, and nucleotide sequence of glgC gene from an allosteric mutant of Escherichia coli B. Arch Biochem Biophys 296:122-8 (1992) PMID:1339262
